RHEA:24340: (R,R)-butanediol dehydrogenase

Enzyme classification: EC 1.1.1.4, (R,R)-butanediol dehydrogenase
Equation: (R,R)-butane-2,3-diol + NAD(+) = (R)-acetoin + NADH + H(+)
Left side:
- (R,R)-butane-2,3-diol: CHEBI:16982; formula C4H10O2, charge 0; SMILES C[C@@H](O)[C@@H](C)O
- NAD(+) [NAD(1−)]: CHEBI:57540; formula C21H26N7O14P2, charge -1; SMILES NC(=O)c1ccc[n+]([C@@H]2O[C@H](COP(=O)([O-])OP(=O)([O-])OC[C@H]3O[C@@H](n4cnc5c(N)ncnc54)[C@H](O)[C@@H]3O)[C@@H](O)[C@H]2O)c1
Right side:
- (R)-acetoin: CHEBI:15686; formula C4H8O2, charge 0; SMILES CC(=O)[C@@H](C)O
- NADH [NADH(2−)]: CHEBI:57945; formula C21H27N7O14P2, charge -2; SMILES NC(=O)C1=CN([C@@H]2O[C@H](COP(=O)([O-])OP(=O)([O-])OC[C@H]3O[C@@H](n4cnc5c(N)ncnc54)[C@H](O)[C@@H]3O)[C@@H](O)[C@H]2O)C=CC1
- H(+) [hydron]: CHEBI:15378; formula H, charge 1; SMILES [H+]
Reaction SMILES (left to right): C[C@@H](O)[C@@H](C)O.NC(=O)C1=CC=C[N+]([C@@H]2O[C@H](COP(=O)([O-])OP(=O)([O-])OC[C@H]3O[C@@H](N4C=NC5=C4N=CN=C5N)[C@H](O)[C@@H]3O)[C@@H](O)[C@H]2O)=C1>>CC(=O)[C@@H](C)O.NC(=O)C1=CN([C@@H]2O[C@H](COP(=O)([O-])OP(=O)([O-])OC[C@H]3O[C@@H](N4C=NC5=C4N=CN=C5N)[C@H](O)[C@@H]3O)[C@@H](O)[C@H]2O)C=CC1.[H+]
Status: approved, chemically balanced.
Gene Ontology function: GO:0000721 (R,R)-butanediol dehydrogenase activity
Cross-references: KEGG R02946; MetaCyc RR-BUTANEDIOL-DEHYDROGENASE-RXN
Specific form of: a secondary alcohol + NAD(+) = a ketone + NADH + H(+) (RHEA:10740)

Enzymes curated in Swiss-Prot (6 proteins, 6 organisms):
- Cupriavidus necator (strain ATCC 17699 / DSM 428 / KCTC 22496 / NCIMB 10442 / H16 / Stanier 337) (Ralstonia eutropha): adh, Alcohol dehydrogenase (Q0KDL6; experimental; PMID:2144274, PMID:6378632)
- Homo sapiens (Human): SORD, Sorbitol dehydrogenase (Q00796; experimental; PMID:3365415)
- Neisseria gonorrhoeae (strain ATCC 700825 / FA 1090): budC, (R,R)-butanediol dehydrogenase (Q5FA46; experimental; PMID:33763825)
- Saccharomyces cerevisiae (strain ATCC 204508 / S288c) (Baker's yeast): BDH1, (R,R)-butanediol dehydrogenase (P39714; experimental; PMID:10938079)
- Bacillus subtilis (strain 168): bdhA, (R,R)-butanediol dehydrogenase (O34788; curator inference; PMID:18820069)
- Cupriavidus necator (Alcaligenes eutrophus) (Ralstonia eutropha): adh, Alcohol dehydrogenase (P14940; by similarity)

Literature: PMID:10938079, PMID:33763825
